A compound

## Properties
Formula: C24H14O11
Exact mass: 478.0536
Mol weight: 478.3614

This compound is Fucofuroeckol B.
KEGG compound C10226

## Cross-references
PubChem: 12412
ChEBI: 5180
KNApSAcK: C00002922
3DMET: B03653
NIKKAJI: J2.772.037D
